Histidine metabolism in Escherichia coli
Subsystem of Escherichia coli str. B substr. BL21(DE3) (BioModels MODEL2408040002), a genome-scale metabolic model of Escherichia coli. It holds 8 reactions and 7 genes.
The model assigns no subsystems; reactions are grouped by the KEGG pathway of their KEGG reaction, so a group may be only a fragment of its pathway.

reaction | equation | compartment | EC | gene rule | PMID
ATPPRT: ATP phosphoribosyltransferase | ATP + 5-Phospho-alpha-D-ribose 1-diphosphate → Diphosphate + 1-(5-Phosphoribosyl)-ATP | cytosol | 2.4.2.17 | hisG | -
PRATPP: Phosphoribosyl-ATP pyrophosphatase | H2O + 1-(5-Phosphoribosyl)-ATP → H+ + Diphosphate + 1-(5-Phosphoribosyl)-AMP | cytosol | 3.6.1.31 | hisI | -
PRAMPC: Phosphoribosyl-AMP cyclohydrolase | H2O + 1-(5-Phosphoribosyl)-AMP → 1-(5-Phosphoribosyl)-5-[(5-phosphoribosylamino)methylideneamino]imidazole-4-carboxamide | cytosol | 3.5.4.19 | hisI | -
PRMICI: 1-(5-phosphoribosyl)-5-[(5-phosphoribosylamino)methylideneamino)imidazole-4-carboxamide isomerase | 1-(5-Phosphoribosyl)-5-[(5-phosphoribosylamino)methylideneamino]imidazole-4-carboxamide ⇌ 5-[(5-phospho-1-deoxyribulos-1-ylamino)methylideneamino]-1-(5-phosphoribosyl)imidazole-4-carboxamide | cytosol | 5.3.1.16 | hisA | -
IG3PS: Imidazole-glycerol-3-phosphate synthase | L-Glutamine + 5-[(5-phospho-1-deoxyribulos-1-ylamino)methylideneamino]-1-(5-phosphoribosyl)imidazole-4-carboxamide → 5-Amino-1-(5-Phospho-D-ribosyl)imidazole-4-carboxamide + D-erythro-1-(Imidazol-4-yl)glycerol 3-phosphate + L-Glutamate + H+ | cytosol | 2.4.2.-, 4.1.3.- | hisH and hisF | -
IGPDH: Imidazoleglycerol-phosphate dehydratase | D-erythro-1-(Imidazol-4-yl)glycerol 3-phosphate → H2O + 3-(Imidazol-4-yl)-2-oxopropyl phosphate | cytosol | 4.2.1.19 | hisB | -
HSTPT: Histidinol-phosphate transaminase | L-Glutamate + 3-(Imidazol-4-yl)-2-oxopropyl phosphate → 2-Oxoglutarate + L-Histidinol phosphate | cytosol | 2.6.1.9 | hisC | -
HISTP: Histidinol-phosphatase | H2O + L-Histidinol phosphate → L-Histidinol + Phosphate | cytosol | 3.1.3.15 | hisB | -